Organism: Homo sapiens
Source: OmniPath curated transcription factor targets

Targets, with the resources that list them (33):
- AHR (aryl hydrocarbon receptor): CollecTRI, DoRothEA, TFactS, TRRUST; PMID 11259615
- ANGPTL4 (angiopoietin like 4): CollecTRI, DoRothEA, ExTRI, NTNU.Curated, TRRUST; PMID 24330518
- APOC3 (apolipoprotein C3): CollecTRI, DoRothEA, ExTRI, GEREDB, NTNU.Curated, TFactS, TRRUST; PMID 10995777, 11229886
- BAMBI (BMP and activin membrane bound inhibitor): CollecTRI, DoRothEA, ExTRI, NTNU.Curated, TFactS, TRRUST; PMID 15240101
- BGLAP (bone gamma-carboxyglutamate protein): CollecTRI, DoRothEA, DoRothEA-A, ExTRI, HTRI, HTRIdb, NTNU.Curated, TFactS, TRRUST; PMID 11278818, 11331591
- CCN2 (cellular communication network factor 2): CollecTRI, ExTRI, GEREDB, NTNU.Curated, PAZAR; PMID 11590167, 15987746, 16469114, 19309720, 19570811, 20222112, 21986102, 22329991 and 3 more
- CCND2 (cyclin D2): ARACNe-GTEx, CollecTRI, DoRothEA, ExTRI, NTNU.Curated, TRRUST; PMID 16055503, 24416423
- CDKN1A (cyclin dependent kinase inhibitor 1A): CollecTRI, DoRothEA, ExTRI, KEGG, NTNU.Curated, TRRUST; PMID 10506225, 10601254, 10878024, 14583455, 14647420, 14755691, 16819512, 17516505 and 1 more
- COL7A1 (collagen type VII alpha 1 chain): CollecTRI, DoRothEA, RegNetwork, TFactS, TRED, TRRUST; PMID 9582342, 9843964
- CYP17A1 (cytochrome P450 family 17 subfamily A member 1): CollecTRI, DoRothEA, ExTRI, GEREDB, NTNU.Curated, TFactS, TRRUST; PMID 17786540
- CYP7A1 (cytochrome P450 family 7 subfamily A member 1): CollecTRI, DoRothEA, ExTRI, NTNU.Curated, TRRUST; PMID 17920062
- EPO (erythropoietin): CollecTRI, DoRothEA, ExTRI, NTNU.Curated, RegNetwork, TFactS, TRED, TRRUST; PMID 14741200
- FOXA2 (forkhead box A2): CollecTRI, DoRothEA, ExTRI, NTNU.Curated, TRRUST; PMID 21625455
- FOXP3 (forkhead box P3): CollecTRI, DoRothEA, ExTRI, GOA, IntAct, KEGG, NTNU.Curated, TRRUST; PMID 18157133, 19701891, 20937549, 22908322, 23243069, 25065622, 26365427
- FST (follistatin): CollecTRI, DoRothEA, ExTRI, GEREDB, NTNU.Curated, TFactS, TRRUST; PMID 11181520, 18184649, 19106105, 23567549, 24330518
- FSTL3 (follistatin like 3): CollecTRI, DoRothEA, NTNU.Curated, RegNetwork, TRED, TRRUST; PMID 11571638
- GLI2 (GLI family zinc finger 2): CollecTRI, DoRothEA, ExTRI, NTNU.Curated, TFactS, TRRUST; PMID 19797115
- JUN (Jun proto-oncogene, AP-1 transcription factor subunit): CollecTRI, DoRothEA, ExTRI, NTNU.Curated, RegNetwork, TFactS, TRED, TRRUST; PMID 10022869, 12374795
- LTBP4 (latent transforming growth factor beta binding protein 4): CollecTRI, DoRothEA, ExTRI, HOCOMOCO, NTNU.Curated, TRRUST; PMID 23741501
- MMP9 (matrix metallopeptidase 9): CollecTRI, DoRothEA, ExTRI, NTNU.Curated, RegNetwork, TFactS, TRED, TRRUST; PMID 15086314, 16619037, 23161884
- MXD1 (MAX dimerization protein 1): CollecTRI, DoRothEA, NTNU.Curated, TRRUST; PMID 21345218
- MYC (MYC proto-oncogene, bHLH transcription factor): CollecTRI, DoRothEA, DoRothEA-A, ExTRI, FANTOM4, KEGG, NTNU.Curated, RegNetwork, SIGNOR, TRED, TRRUST; PMID 11689553, 14993291, 15930298, 16205635, 17114344, 17132729, 20516082, 25238097
- POR (cytochrome p450 oxidoreductase): CollecTRI, DoRothEA, DoRothEA-A, HOCOMOCO, HTRI, HTRIdb, TRRUST; PMID 21393444
- PTHLH (parathyroid hormone like hormone): CollecTRI, DoRothEA, ExTRI, NTNU.Curated, RegNetwork, TFactS, TRED, TRRUST; PMID 11473361, 11590145, 12628005, 24330518
- SERPINE1 (serpin family E member 1): CollecTRI, DoRothEA, DoRothEA-A, ExTRI, HTRI, HTRIdb, KEGG, NTNU.Curated, ReMap, RegNetwork, TFactS, TRED, TRRUST; PMID 10092624, 10557285, 11387330, 11590145, 12551947, 15198928, 15561701, 15840021 and 15 more
- SMAD7 (SMAD family member 7): CollecTRI, DoRothEA, DoRothEA-A, ExTRI, FANTOM4, HTRI, HTRIdb, KEGG, NTNU.Curated, ReMap, TFactS, TRRUST; PMID 10559222, 10753944, 10823886, 10839991, 10843994, 10887185, 10973944, 12761881 and 2 more
- TERT (telomerase reverse transcriptase): CollecTRI, DoRothEA, ExTRI, GEREDB, NTNU.Curated, TFactS, TRRUST; PMID 16205635, 16474430, 16785237, 17881189, 17934056, 19193721, 20842112
- TGFB1 (transforming growth factor beta 1): CollecTRI, CytReg, DoRothEA, ExTRI, NTNU.Curated, RegNetwork, TRED, TRRUST; PMID 10708950, 19214138, 26553048, 27974707
- TNC (tenascin C): CollecTRI, DoRothEA, ExTRI, NTNU.Curated, ReMap, RegNetwork, TFactS, TRED, TRRUST; PMID 15001984
- VDR (vitamin D receptor): CollecTRI, DoRothEA, TRRUST; PMID 17471513
- VEGFA (vascular endothelial growth factor A): ARACNe-GTEx, CollecTRI, DoRothEA, ExTRI, GEREDB, NTNU.Curated, RegNetwork, TFactS, TRED, TRRUST; PMID 11486006, 15188178, 15191565, 15629128, 18952601, 20631490, 21057546, 22740248
- VIP (vasoactive intestinal peptide): CollecTRI, DoRothEA, PAZAR, RegNetwork, TFactS, TRED; PMID 11259431
- ZFP36 (ZFP36 zinc finger CCCH-type): CollecTRI, DoRothEA, RegNetwork, TFactS, TRED, TRRUST; PMID 12754205

Transcription factor: SMAD3 (SMAD family member 3)
